Organism: Pisum sativum (Garden pea) (Lathyrus oleraceus)

Sub-pathway: L-asparagine from L-aspartate (L-Gln route)
Step 1 of 1: Asparagine synthetase, nodule [glutamine-hydrolyzing], gene AS1, UniProt P19251, EC 6.3.5.4
  L-aspartate + L-glutamine + ATP + H2O = L-asparagine + L-glutamate + AMP + diphosphate + H(+) [RHEA:12228]
Step 1 of 1: Asparagine synthetase, root [glutamine-hydrolyzing], gene AS2, UniProt P19252, EC 6.3.5.4
  L-aspartate + L-glutamine + ATP + H2O = L-asparagine + L-glutamate + AMP + diphosphate + H(+) [RHEA:12228]

Pathway: L-asparagine biosynthesis (amino-acid biosynthesis) in Pisum sativum (Garden pea) (Lathyrus oleraceus).
